Proline biosynthesis in Lactiplantibacillus plantarum
Subsystem of Ankrah2021 - Genome scale metabolic model of Drosophila gut microbe Lactobacillus plantarum (BioModels MODEL2002040006), a genome-scale metabolic model of Lactiplantibacillus plantarum. It holds 3 reactions and 2 genes.

- ATP + L-Glutamate → ADP + L-Glutamate 5-phosphate in the cytoplasm. Glutamate 5-kinase (EC 2.7.2.11), encoded by LpDm1_3017.
- L-Glutamate 5-semialdehyde ⇌ 1-Pyrroline-5-carboxylate + H2O + H+ in the cytoplasm. L-glutamate 5-semialdehyde dehydratase (spontaneous), no gene assigned.
- 1-Pyrroline-5-carboxylate + 2 H+ + NADPH → NADP+ + L-Proline in the cytoplasm. Pyrroline-5-carboxylate reductase (EC 1.5.1.2), encoded by LpDm1_0934.

Genes: LpDm1_3017, LpDm1_0934